MNXR181656: aldehyde dehydrogenase [NAD(P)+]

Reaction: 2 H(+) (MNXM1) + (5Z,7E,9E,14Z,17Z)-icosapentaenoate (MNXM4185) + NADPH (MNXM738702) = NADP(+) (MNXM5) + levopimaradienal (MNXM734867) + H2O (WATER)
Mass and charge balanced.
EC numbers: 1.2.1.5 (aldehyde dehydrogenase [NAD(P)(+)])

The same reaction in each source database:
- ModelSEED rxn36337 (aldehyde dehydrogenase [NAD(P)+]; ALDEHYDE-DEHYDROGENASE-NADORNOP+-RXN.c.metaexp.5Z7E9E14Z17Z-EICOSAPENTAENOATE_CPD-8707_NADP_NADPH; ALDH; aldehyde:NAD(P)+ oxidoreductase): H2O + NADP + levopimaradienal = NADPH + 2 H+ + (5Z,7E,9E,14Z,17Z)-Eicosapentaenoate
